ZNF217 (zinc finger protein 217)
Signalling relations curated in SPIKE. Organism: Homo sapiens.

- Interacts with: HDAC1-LSD1-COREST [PMID 17130829, 19242095]